Curated chemical-gene interactions, Comparative Toxicogenomics Database (part 11 of 18)
Organism: Rattus norvegicus

- schizandrin B inhibits the reaction [the compound results in increased expression of PABPC4 mRNA] (PMID 31150632)
- schizandrin B inhibits the reaction [the compound results in increased expression of PAFAH1B2 mRNA] (PMID 31150632)
- [Olive Oil analog co-treated with the compound] affects the expression of PAH protein (PMID 25303780)
- schizandrin B inhibits the reaction [the compound results in increased expression of PAK1 mRNA] (PMID 31150632)
- schizandrin B inhibits the reaction [the compound results in increased expression of PAK1IP1 mRNA] (PMID 31150632)
- schizandrin B inhibits the reaction [the compound results in increased expression of PAKAP mRNA] (PMID 31150632)
- schizandrin B inhibits the reaction [the compound results in decreased expression of PANK1 mRNA] (PMID 31150632)
- schizandrin B inhibits the reaction [the compound results in decreased expression of PAQR7 mRNA] (PMID 31150632)
- schizandrin B inhibits the reaction [the compound results in decreased expression of PAQR9 mRNA] (PMID 31150632)
- schizandrin B inhibits the reaction [the compound results in decreased expression of PARD3B mRNA] (PMID 31150632)
- [Dimethylformamide co-treated with the compound] results in increased cleavage of PARP1 protein (PMID 20097184)
- schizandrin B inhibits the reaction [the compound results in increased expression of PARP16 mRNA] (PMID 31150632)
- schizandrin B inhibits the reaction [the compound results in increased expression of PARP6 mRNA] (PMID 31150632)
- schizandrin B inhibits the reaction [the compound results in increased expression of PBDC1 mRNA] (PMID 31150632)
- schizandrin B inhibits the reaction [the compound results in decreased expression of PBLD1 mRNA] (PMID 31150632)
- schizandrin B inhibits the reaction [the compound results in decreased expression of PBLD2 mRNA] (PMID 31150632)
- schizandrin B inhibits the reaction [the compound results in decreased expression of PBX1 mRNA] (PMID 31150632)
- schizandrin B inhibits the reaction [the compound results in decreased expression of PBX2 mRNA] (PMID 31150632)
- schizandrin B inhibits the reaction [the compound results in decreased expression of PC mRNA] (PMID 31150632)
- schizandrin B inhibits the reaction [the compound results in decreased expression of PCBD1 mRNA] (PMID 31150632)
- schizandrin B inhibits the reaction [the compound results in decreased expression of PCBD2 mRNA] (PMID 31150632)
- schizandrin B inhibits the reaction [the compound results in increased expression of PCBP3 mRNA] (PMID 31150632)
- schizandrin B inhibits the reaction [the compound results in decreased expression of PCBP4 mRNA] (PMID 31150632)
- schizandrin B inhibits the reaction [the compound results in increased expression of PCGF5 mRNA] (PMID 31150632)
- schizandrin B inhibits the reaction [the compound results in decreased expression of PCK1 mRNA] (PMID 31150632)
- schizandrin B inhibits the reaction [the compound results in decreased expression of PCLO mRNA] (PMID 31150632)
- schizandrin B inhibits the reaction [the compound results in increased expression of PCMT1 mRNA] (PMID 31150632)
- schizandrin B inhibits the reaction [the compound results in decreased expression of PCMTD1 mRNA] (PMID 31150632)
- schizandrin B inhibits the reaction [the compound results in decreased expression of PCMTD2 mRNA] (PMID 31150632)
- [the compound co-treated with Diethylnitrosamine] results in increased expression of PCNA protein (PMID 28935427)
- Dalteparin promotes the reaction [the compound results in increased expression of PCNA protein] (PMID 17166617)
- [Diethylnitrosamine co-treated with the compound] results in increased expression of PCNA mRNA (PMID 29923357)
- Hesperidin inhibits the reaction [[the compound co-treated with Diethylnitrosamine] results in increased expression of PCNA protein] (PMID 28935427)
- Plant Extracts inhibits the reaction [[Diethylnitrosamine co-treated with the compound] results in increased expression of PCNA mRNA] (PMID 29923357)
- PLAU protein promotes the reaction [the compound results in increased expression of PCNA protein] (PMID 18481824)
- Silymarin inhibits the reaction [[Diethylnitrosamine co-treated with the compound] results in increased expression of PCNA mRNA] (PMID 29923357)
- thymoquinone inhibits the reaction [[Diethylnitrosamine co-treated with the compound] results in increased expression of PCNA mRNA] (PMID 29923357)
- WeiJia promotes the reaction [the compound results in increased expression of PCNA protein] (PMID 16609998)
- schizandrin B inhibits the reaction [the compound results in decreased expression of PCNX1 mRNA] (PMID 31150632)
- the compound results in increased expression of and results in increased secretion of PCOLCE protein (PMID 26396155)
- schizandrin B inhibits the reaction [the compound results in decreased expression of PCTP mRNA] (PMID 31150632)
- schizandrin B inhibits the reaction [the compound results in decreased expression of PCYOX1 mRNA] (PMID 31150632)
- schizandrin B inhibits the reaction [the compound results in increased expression of PDCD11 mRNA] (PMID 31150632)
- schizandrin B inhibits the reaction [the compound results in increased expression of PDCD2 mRNA] (PMID 31150632)
- schizandrin B inhibits the reaction [the compound results in increased expression of PDCD6 mRNA] (PMID 31150632)
- schizandrin B inhibits the reaction [the compound results in increased expression of PDE12 mRNA] (PMID 31150632)
- schizandrin B inhibits the reaction [the compound results in decreased expression of PDE3B mRNA] (PMID 31150632)
- schizandrin B inhibits the reaction [the compound results in increased expression of PDE4B mRNA] (PMID 31150632)
- the compound results in increased expression of [PDGFB protein binds to PDGFB protein] (PMID 16097048)
- Curcumin inhibits the reaction [the compound results in increased expression of PDGFB protein] (PMID 18006644)
- Losartan inhibits the reaction [the compound results in increased expression of PDGFB protein] (PMID 12930639)
- Perindopril inhibits the reaction [the compound results in increased expression of PDGFB protein] (PMID 12930639, 14761280)
- Perindopril inhibits the reaction [the compound results in increased expression of [PDGFB protein binds to PDGFB protein]] (PMID 16097048)
- Curcumin inhibits the reaction [the compound results in increased expression of PDGFRB mRNA] (PMID 18006644)
- epigallocatechin gallate inhibits the reaction [the compound results in increased expression of PDGFRB mRNA] (PMID 19646978)
- epigallocatechin gallate inhibits the reaction [the compound results in increased expression of PDGFRB protein] (PMID 19646978)
- Fish Oils inhibits the reaction [the compound results in increased expression of PDGFRB protein] (PMID 24144775)
- olmesartan inhibits the reaction [the compound results in increased expression of PDGFRB protein] (PMID 24144775)
- olmesartan inhibits the reaction [Fish Oils inhibits the reaction [the compound results in increased expression of PDGFRB protein]] (PMID 24144775)
- Y 27632 inhibits the reaction [the compound results in increased expression of PDGFRB mRNA] (PMID 30783172)
- Drugs, Chinese Herbal inhibits the reaction [the compound affects the expression of PDIA3 protein] (PMID 16613267)
- schizandrin B inhibits the reaction [the compound results in increased expression of PDLIM1 mRNA] (PMID 31150632)
- schizandrin B inhibits the reaction [the compound results in increased expression of PDP1 mRNA] (PMID 31150632)
- schizandrin B inhibits the reaction [the compound results in decreased expression of PDP2 mRNA] (PMID 31150632)
- schizandrin B inhibits the reaction [the compound results in decreased expression of PDPR mRNA] (PMID 31150632)
- schizandrin B inhibits the reaction [the compound results in increased expression of PDRG1 mRNA] (PMID 31150632)
- schizandrin B inhibits the reaction [the compound results in decreased expression of PDXK mRNA] (PMID 31150632)
- schizandrin B inhibits the reaction [the compound results in decreased expression of PDXKL1 mRNA] (PMID 31150632)
- schizandrin B inhibits the reaction [the compound results in decreased expression of PDZK1 mRNA] (PMID 31150632)
- schizandrin B inhibits the reaction [the compound results in decreased expression of PDZPH1 mRNA] (PMID 31150632)
- schizandrin B inhibits the reaction [the compound results in increased expression of PEAK1 mRNA] (PMID 31150632)
- Curcumin inhibits the reaction [the compound results in increased expression of PECAM1 mRNA] (PMID 23845850)
- Curcumin inhibits the reaction [the compound results in increased expression of PECAM1 protein] (PMID 23845850)
- schizandrin B inhibits the reaction [the compound results in decreased expression of PECR mRNA] (PMID 31150632)
- schizandrin B inhibits the reaction [the compound results in increased expression of PELO mRNA] (PMID 31150632)
- schizandrin B inhibits the reaction [the compound results in increased expression of PELP1 mRNA] (PMID 31150632)
- schizandrin B inhibits the reaction [the compound results in decreased expression of PEMT mRNA] (PMID 31150632)
- schizandrin B inhibits the reaction [the compound results in decreased expression of PER2 mRNA] (PMID 31150632)
- schizandrin B inhibits the reaction [the compound results in decreased expression of PER3 mRNA] (PMID 31150632)
- schizandrin B inhibits the reaction [the compound results in increased expression of PES1 mRNA] (PMID 31150632)
- schizandrin B inhibits the reaction [the compound results in decreased expression of PEX19 mRNA] (PMID 31150632)
- schizandrin B inhibits the reaction [the compound results in increased expression of PFDN4 mRNA] (PMID 31150632)
- schizandrin B inhibits the reaction [the compound results in increased expression of PGAM5 mRNA] (PMID 31150632)
- schizandrin B inhibits the reaction [the compound results in decreased expression of PGAP2 mRNA] (PMID 31150632)
- Curcumin inhibits the reaction [the compound results in increased expression of PGF mRNA] (PMID 23845850)
- schizandrin B inhibits the reaction [the compound results in increased expression of PGGT1B mRNA] (PMID 31150632)
- schizandrin B inhibits the reaction [the compound results in decreased expression of PGLS mRNA] (PMID 31150632)
- schizandrin B inhibits the reaction [the compound results in increased expression of PGS1 mRNA] (PMID 31150632)
- schizandrin B inhibits the reaction [the compound results in decreased expression of PHF11 mRNA] (PMID 31150632)
- schizandrin B inhibits the reaction [the compound results in decreased expression of PHF7 mRNA] (PMID 31150632)
- schizandrin B inhibits the reaction [the compound results in increased expression of PHGDH mRNA] (PMID 31150632)
- schizandrin B inhibits the reaction [the compound results in decreased expression of PHKA1 mRNA] (PMID 31150632)
- schizandrin B inhibits the reaction [the compound results in decreased expression of PHKB mRNA] (PMID 31150632)
- schizandrin B inhibits the reaction [the compound results in increased expression of PHLDA1 mRNA] (PMID 31150632)
- [Olive Oil analog co-treated with the compound] affects the expression of PHPT1 protein (PMID 25303780)
- schizandrin B inhibits the reaction [the compound results in decreased expression of PID1 mRNA] (PMID 31150632)
- schizandrin B inhibits the reaction [the compound results in increased expression of PIEZO1 mRNA] (PMID 31150632)
- schizandrin B inhibits the reaction [the compound results in decreased expression of PIGH mRNA] (PMID 31150632)
- schizandrin B inhibits the reaction [the compound results in decreased expression of PIGR mRNA] (PMID 31150632)
- schizandrin B inhibits the reaction [the compound results in decreased expression of PIGT mRNA] (PMID 31150632)
- schizandrin B inhibits the reaction [the compound results in decreased expression of PIK3C2G mRNA] (PMID 31150632)
- [the compound co-treated with baicalein] results in increased expression of PIK3C3 protein (PMID 33779329)
- Melatonin inhibits the reaction [the compound results in decreased expression of PINK1 protein] (PMID 26882442)
- schizandrin B inhibits the reaction [the compound results in decreased expression of PINK1 mRNA] (PMID 31150632)
- schizandrin B inhibits the reaction [the compound results in increased expression of PINX1 mRNA] (PMID 31150632)
- schizandrin B inhibits the reaction [the compound results in decreased expression of PIP4K2B mRNA] (PMID 31150632)
- schizandrin B inhibits the reaction [the compound results in decreased expression of PIPOX mRNA] (PMID 31150632)
- schizandrin B inhibits the reaction [the compound results in decreased expression of PITPNM1 mRNA] (PMID 31150632)
- schizandrin B inhibits the reaction [the compound results in increased expression of PKNOX1 mRNA] (PMID 31150632)
- schizandrin B inhibits the reaction [the compound results in decreased expression of PKP3 mRNA] (PMID 31150632)
- schizandrin B inhibits the reaction [the compound results in increased expression of PLAA mRNA] (PMID 31150632)
- schizandrin B inhibits the reaction [the compound results in decreased expression of PLAAT3 mRNA] (PMID 31150632)
- PLAU protein inhibits the reaction [the compound results in increased expression of TGFB1 protein] (PMID 18481824)
- schizandrin B inhibits the reaction [the compound results in increased expression of PLAUR mRNA] (PMID 31150632)
- schizandrin B inhibits the reaction [the compound results in decreased expression of PLBD2 mRNA] (PMID 31150632)
- schizandrin B inhibits the reaction [the compound results in decreased expression of PLCB1 mRNA] (PMID 31150632)
- schizandrin B inhibits the reaction [the compound results in decreased expression of PLCG1 mRNA] (PMID 31150632)
- schizandrin B inhibits the reaction [the compound results in increased expression of PLEK2 mRNA] (PMID 31150632)
- schizandrin B inhibits the reaction [the compound results in increased expression of PLEKHA1 mRNA] (PMID 31150632)
- schizandrin B inhibits the reaction [the compound results in decreased expression of PLEKHB1 mRNA] (PMID 31150632)
- schizandrin B inhibits the reaction [the compound results in decreased expression of PLEKHG5 mRNA] (PMID 31150632)
- schizandrin B inhibits the reaction [the compound results in increased expression of PLEKHM2 mRNA] (PMID 31150632)
- schizandrin B inhibits the reaction [the compound results in decreased expression of PLG mRNA] (PMID 31150632)
- schizandrin B inhibits the reaction [the compound results in decreased expression of PLIN1 mRNA] (PMID 31150632)
- schizandrin B inhibits the reaction [the compound results in increased expression of PLIN2 mRNA] (PMID 31150632)
- schizandrin B inhibits the reaction [the compound results in increased expression of PLK2 mRNA] (PMID 31150632)
- schizandrin B inhibits the reaction [the compound results in increased expression of PLSCR1 mRNA] (PMID 31150632)
- schizandrin B inhibits the reaction [the compound results in decreased expression of PM20D1 mRNA] (PMID 31150632)
- schizandrin B inhibits the reaction [the compound results in decreased expression of PNKD mRNA] (PMID 31150632)
- schizandrin B inhibits the reaction [the compound results in increased expression of PNO1 mRNA] (PMID 31150632)
- schizandrin B inhibits the reaction [the compound results in decreased expression of POLDIP2 mRNA] (PMID 31150632)
- schizandrin B inhibits the reaction [the compound results in decreased expression of POLE mRNA] (PMID 31150632)
- schizandrin B inhibits the reaction [the compound results in decreased expression of POLG2 mRNA] (PMID 31150632)
- schizandrin B inhibits the reaction [the compound results in increased expression of POLR1A mRNA] (PMID 31150632)
- schizandrin B inhibits the reaction [the compound results in increased expression of POLR1B mRNA] (PMID 31150632)
- schizandrin B inhibits the reaction [the compound results in increased expression of POLR1C mRNA] (PMID 31150632)
- schizandrin B inhibits the reaction [the compound results in increased expression of POLR1E mRNA] (PMID 31150632)
- schizandrin B inhibits the reaction [the compound results in increased expression of POLR1F mRNA] (PMID 31150632)
- schizandrin B inhibits the reaction [the compound results in increased expression of POLR1G mRNA] (PMID 31150632)
- schizandrin B inhibits the reaction [the compound results in increased expression of POLR3A mRNA] (PMID 31150632)
- schizandrin B inhibits the reaction [the compound results in increased expression of POLR3D mRNA] (PMID 31150632)
- schizandrin B inhibits the reaction [the compound results in increased expression of POLR3E mRNA] (PMID 31150632)
- schizandrin B inhibits the reaction [the compound results in decreased expression of POLR3GL mRNA] (PMID 31150632)
- schizandrin B inhibits the reaction [the compound results in decreased expression of POMGNT2 mRNA] (PMID 31150632)
- alogliptin inhibits the reaction [[Diethylnitrosamine co-treated with the compound] results in decreased expression of PON1 protein] (PMID 33840231)
- alogliptin promotes the reaction [taxifolin inhibits the reaction [[Diethylnitrosamine co-treated with the compound] results in decreased expression of PON1 protein]] (PMID 33840231)
- [Diethylnitrosamine co-treated with the compound] results in decreased expression of PON1 protein (PMID 33840231)
- Rutin inhibits the reaction [the compound results in decreased expression of PON1 mRNA] (PMID 25478064)
- Rutin inhibits the reaction [the compound results in decreased expression of PON1 protein] (PMID 25478064)
- schizandrin B inhibits the reaction [the compound results in decreased expression of PON1 mRNA] (PMID 31150632)
- taxifolin inhibits the reaction [[Diethylnitrosamine co-treated with the compound] results in decreased expression of PON1 protein] (PMID 33840231)
- taxifolin promotes the reaction [alogliptin inhibits the reaction [[Diethylnitrosamine co-treated with the compound] results in decreased expression of PON1 protein]] (PMID 33840231)
- schizandrin B inhibits the reaction [the compound results in decreased expression of PON2 mRNA] (PMID 31150632)
- Rutin inhibits the reaction [the compound results in decreased expression of PON3 mRNA] (PMID 25478064)
- Rutin inhibits the reaction [the compound results in decreased expression of PON3 protein] (PMID 25478064)
- schizandrin B inhibits the reaction [the compound results in decreased expression of PON3 mRNA] (PMID 31150632)
- schizandrin B inhibits the reaction [the compound results in increased expression of POTEF mRNA] (PMID 31150632)
- Glycyrrhizic Acid inhibits the reaction [the compound results in increased expression of PPARA mRNA] (PMID 31918260)
- schizandrin B inhibits the reaction [the compound results in decreased expression of PPARA mRNA] (PMID 31150632)
- Silybin inhibits the reaction [the compound results in increased expression of PPARA mRNA] (PMID 31918260)
- schizandrin B inhibits the reaction [the compound results in increased expression of PPARB mRNA] (PMID 31150632)
- Rutin inhibits the reaction [the compound results in decreased expression of PPARD mRNA] (PMID 25478064)
- Rutin inhibits the reaction [the compound results in decreased expression of PPARD protein] (PMID 25478064)
- 4-(5-(4-chlorophenyl)-3-(trifluoromethyl)-1H-pyrazol-1-yl)benzenesulfonamide inhibits the reaction [the compound results in decreased expression of PPARG mRNA] (PMID 15876570)
- [the compound co-treated with Diethylnitrosamine] results in decreased expression of PPARG mRNA (PMID 28935427)
- [the compound co-treated with Diethylnitrosamine] results in decreased expression of PPARG protein (PMID 28935427)
- crocin inhibits the reaction [the compound results in decreased expression of PPARG protein] (PMID 32633567)
- Curcumin inhibits the reaction [the compound results in decreased expression of PPARG mRNA] (PMID 18006644)
- Hesperidin inhibits the reaction [[the compound co-treated with Diethylnitrosamine] results in decreased expression of PPARG mRNA] (PMID 28935427)
- Hesperidin inhibits the reaction [[the compound co-treated with Diethylnitrosamine] results in decreased expression of PPARG protein] (PMID 28935427)
- Pioglitazone inhibits the reaction [the compound results in decreased expression of PPARG mRNA] (PMID 12055599)
- puerarin inhibits the reaction [the compound results in decreased expression of PPARG protein] (PMID 23500774)
- Rosiglitazone inhibits the reaction [the compound results in decreased expression of PPARG mRNA] (PMID 12055599)
- schizandrin B inhibits the reaction [the compound results in increased expression of PPARG mRNA] (PMID 31150632)
- Silymarin inhibits the reaction [the compound results in decreased expression of PPARG mRNA] (PMID 24582681)
- Melatonin inhibits the reaction [the compound results in decreased expression of PPARGC1A protein] (PMID 26882442)
- schizandrin B inhibits the reaction [the compound results in decreased expression of PPARGC1A mRNA] (PMID 31150632)
- schizandrin B inhibits the reaction [the compound results in decreased expression of PPCDC mRNA] (PMID 31150632)
- schizandrin B inhibits the reaction [the compound results in decreased expression of PPFIA2 mRNA] (PMID 31150632)
- schizandrin B inhibits the reaction [the compound results in decreased expression of PPFIBP2 mRNA] (PMID 31150632)
- schizandrin B inhibits the reaction [the compound results in increased expression of PPIDL1 mRNA] (PMID 31150632)
- schizandrin B inhibits the reaction [the compound results in increased expression of PPIE mRNA] (PMID 31150632)
- schizandrin B inhibits the reaction [the compound results in increased expression of PPIL4 mRNA] (PMID 31150632)
- schizandrin B inhibits the reaction [the compound results in decreased expression of PPIP5K2 mRNA] (PMID 31150632)
- schizandrin B inhibits the reaction [the compound results in increased expression of PPM1G mRNA] (PMID 31150632)
- schizandrin B inhibits the reaction [the compound results in decreased expression of PPM1K mRNA] (PMID 31150632)
- schizandrin B inhibits the reaction [the compound results in increased expression of PPP1R13L mRNA] (PMID 31150632)
- schizandrin B inhibits the reaction [the compound results in increased expression of PPP1R14C mRNA] (PMID 31150632)
- schizandrin B inhibits the reaction [the compound results in increased expression of PPP1R15A mRNA] (PMID 31150632)
- schizandrin B inhibits the reaction [the compound results in decreased expression of PPP1R15B mRNA] (PMID 31150632)
- schizandrin B inhibits the reaction [the compound results in decreased expression of PPP1R16A mRNA] (PMID 31150632)
- schizandrin B inhibits the reaction [the compound results in decreased expression of PPP1R3B mRNA] (PMID 31150632)
- schizandrin B inhibits the reaction [the compound results in decreased expression of PPP2R5A mRNA] (PMID 31150632)
- schizandrin B inhibits the reaction [the compound results in increased expression of PPRC1 mRNA] (PMID 31150632)
- schizandrin B inhibits the reaction [the compound results in decreased expression of PPT2 mRNA] (PMID 31150632)
- schizandrin B inhibits the reaction [the compound results in decreased expression of PRADC1 mRNA] (PMID 31150632)
- schizandrin B inhibits the reaction [the compound results in increased expression of PRAG1 mRNA] (PMID 31150632)
- schizandrin B inhibits the reaction [the compound results in increased expression of PRAMEF8 mRNA] (PMID 31150632)
- schizandrin B inhibits the reaction [the compound results in increased expression of PRDM4 mRNA] (PMID 31150632)
- [Olive Oil analog co-treated with the compound] results in increased expression of PRDX1 protein (PMID 25303780)
- schizandrin B inhibits the reaction [the compound results in decreased expression of PRICKLE4 mRNA] (PMID 31150632)
- 1,3,7,9-tetramethyluric acid inhibits the reaction [[Dietary Fats co-treated with Ethanol co-treated with the compound] results in decreased phosphorylation of PRKAA1 protein] (PMID 35872049)
- [Dietary Fats co-treated with Ethanol co-treated with the compound] results in decreased phosphorylation of PRKAA1 protein (PMID 35872049)
- schizandrin B inhibits the reaction [the compound results in increased expression of PRKAA1 mRNA] (PMID 31150632)
- 1,3,7,9-tetramethyluric acid inhibits the reaction [[Dietary Fats co-treated with Ethanol co-treated with the compound] results in decreased phosphorylation of PRKAA2 protein] (PMID 35872049)
- [Dietary Fats co-treated with Ethanol co-treated with the compound] results in decreased phosphorylation of PRKAA2 protein (PMID 35872049)
- schizandrin B inhibits the reaction [the compound results in decreased expression of PRKAA2 mRNA] (PMID 31150632)
- schizandrin B inhibits the reaction [the compound results in decreased expression of PRKACA mRNA] (PMID 31150632)
- [Olive Oil analog co-treated with the compound] affects the expression of PRKAR1A protein (PMID 25303780)
- schizandrin B inhibits the reaction [the compound results in decreased expression of PRKD3 mRNA] (PMID 31150632)
- schizandrin B inhibits the reaction [the compound results in decreased expression of PRKDC mRNA] (PMID 31150632)
- Melatonin inhibits the reaction [the compound results in decreased expression of PRKN protein] (PMID 26882442)
- schizandrin B inhibits the reaction [the compound results in decreased expression of PRKRA mRNA] (PMID 31150632)
- schizandrin B inhibits the reaction [the compound results in increased expression of PRKRIP1 mRNA] (PMID 31150632)
- schizandrin B inhibits the reaction [the compound results in increased expression of PRKX mRNA] (PMID 31150632)
- schizandrin B inhibits the reaction [the compound results in increased expression of PRMT1 mRNA] (PMID 31150632)
- schizandrin B inhibits the reaction [the compound results in increased expression of PRMT3 mRNA] (PMID 31150632)
- schizandrin B inhibits the reaction [the compound results in increased expression of PRMT6 mRNA] (PMID 31150632)
- schizandrin B inhibits the reaction [the compound results in increased expression of PRNP mRNA] (PMID 31150632)
- schizandrin B inhibits the reaction [the compound results in decreased expression of PROC mRNA] (PMID 31150632)
- schizandrin B inhibits the reaction [the compound results in increased expression of PROCR mRNA] (PMID 31150632)
- schizandrin B inhibits the reaction [the compound results in decreased expression of PRODH2 mRNA] (PMID 31150632)
- schizandrin B inhibits the reaction [the compound results in decreased expression of PROS1 mRNA] (PMID 31150632)
- schizandrin B inhibits the reaction [the compound results in decreased expression of PROSER2 mRNA] (PMID 31150632)
- schizandrin B inhibits the reaction [the compound results in decreased expression of PROZ mRNA] (PMID 31150632)
- schizandrin B inhibits the reaction [the compound results in increased expression of PRPF19 mRNA] (PMID 31150632)
- schizandrin B inhibits the reaction [the compound results in increased expression of PRPS1 mRNA] (PMID 31150632)
- schizandrin B inhibits the reaction [the compound results in decreased expression of PRSS53 mRNA] (PMID 31150632)
- schizandrin B inhibits the reaction [the compound results in increased expression of PSAT1 mRNA] (PMID 31150632)
- schizandrin B inhibits the reaction [the compound results in decreased expression of PSD3 mRNA] (PMID 31150632)
- schizandrin B inhibits the reaction [the compound results in decreased expression of PSEN2 mRNA] (PMID 31150632)
- schizandrin B inhibits the reaction [the compound results in decreased expression of PSENEN mRNA] (PMID 31150632)
- schizandrin B inhibits the reaction [the compound results in decreased expression of PSMB9 mRNA] (PMID 31150632)
- schizandrin B inhibits the reaction [the compound results in increased expression of PSMC2 mRNA] (PMID 31150632)
- schizandrin B inhibits the reaction [the compound results in increased expression of PSMC4 mRNA] (PMID 31150632)
- schizandrin B inhibits the reaction [the compound results in increased expression of PSMD11 mRNA] (PMID 31150632)
- schizandrin B inhibits the reaction [the compound results in increased expression of PSMD12 mRNA] (PMID 31150632)
- schizandrin B inhibits the reaction [the compound results in increased expression of PSMD14 mRNA] (PMID 31150632)
- schizandrin B inhibits the reaction [the compound results in increased expression of PSMD3 mRNA] (PMID 31150632)
- schizandrin B inhibits the reaction [the compound results in increased expression of PSMD4 mRNA] (PMID 31150632)
- schizandrin B inhibits the reaction [the compound results in increased expression of PSMD5 mRNA] (PMID 31150632)
- schizandrin B inhibits the reaction [the compound results in increased expression of PSMD6 mRNA] (PMID 31150632)
- schizandrin B inhibits the reaction [the compound results in increased expression of PSMD7 mRNA] (PMID 31150632)
- schizandrin B inhibits the reaction [the compound results in increased expression of PSMD8 mRNA] (PMID 31150632)

Compound: Carbon Tetrachloride (MeSH D002251)
